COPZ1 (Homo sapiens): relations recorded in Comparative Toxicogenomics Database
Pathway Commons computed the links between genes from records about chemicals. Many just mean that two genes share a chemical or a treatment in the cited papers.

COPZ1 has its expression controlled by INS [PMID 28628672].
COPZ1 has its state changed by AQP7 [PMID 11972053, 32406909]; AQP9 [PMID 11972053, 19341753, 32406909]; AS3MT [PMID 28537708, 32406909]; CTSL [PMID 23968587, 32406909]; GSTO1 [PMID 16930657, 32406909]; PNP [PMID 12928150, 19248796, 32406909]; SLCO1B1 [PMID 16479312, 32406909].
COPZ1 is affected by 2,2',4,4'-Tetrabromodiphenyl ether [PMID 31675489]; 2,4,6-tribromophenol [PMID 31675489]; 3,3',5,5'-tetrabromobisphenol A [PMID 31675489]; 3-isobutyl-1-methyl-7H-xanthine [PMID 28628672]; T-2 toxin [PMID 31863870]; acrolein [PMID 32699268]; alpha-pinene [PMID 32699268]; arsenite(3-) [PMID 32406909]; atrazine [PMID 22378314]; benzo[a]pyrene [PMID 26238291]; bisphenol A [PMID 25047013, 25181051, 28159858, 34186270, 37567409]; bisphenol F [PMID 28628672, 34186270]; copper(II) sulfate [PMID 19549813]; crocidolite asbestos [PMID 29523930]; cyclosporin A [PMID 20106945]; dexamethasone [PMID 28628672]; disodium selenite [PMID 18175754]; indometacin [PMID 28628672]; ivermectin [PMID 32959892]; ketoconazole [PMID 36621641]; ozone [PMID 32699268, 35430440]; rotenone [PMID 33512557]; sodium arsenite [PMID 30528433]; urethane [PMID 28818685]; valproic acid [PMID 25979313].
COPZ1 is affected by volatile organic compound [PMID 32699268].
COPZ1 is in a complex with G3BP1.